Steroid Metabolism in Homo sapiens
Subsystem of iAT_PLT_636, a genome-scale metabolic model of Homo sapiens. It holds 2 reactions and 2 genes.

reaction | equation | compartment | EC | gene rule | PMID
Steryl-sulfatase | Estrone 3-sulfate + H2O => Estrone cytosol + H+ + Sulfate | cytosol | 3.1.6.2 | STS | -
Estrogen sulfotransferase | Estrone cytosol + 3'-Phosphoadenylyl sulfate => Estrone 3-sulfate + H+ + Adenosine 3',5'-bisphosphate | cytosol | 2.8.2.4 | SULT1A1 | -

Genes: STS, SULT1A1